Organism: Homo sapiens
Source: Almen2009, classes

Members (5):
1. ATP1B1, ATP1B2, ATP1B3, ATP1B4, ATP4B

Category: ATP1B;AuxillaryTransportUnit